enviPath rule vic-unsubstituted Aromatic > vic-Dihydroxyaromatic: [#8:7]([H])-[#6:1]([H])-1-[#6:2]=[#6:3]-[#6:4]=[#6:5]-[#6:6]([H])-1-[#8:8]([H])>>[#8:7]([H])-[#6:1]=1-[#6:2]=[#6:3]-[#6:4]=[#6:5]-[#6:6]=1-[#8:8]([H])

[#8:7]([H])-[#6:1]([H])-1-[#6:2]=[#6:3]-[#6:4]=[#6:5]-[#6:6]([H])-1-[#8:8]([H])
[#8:7]([H])-[#6:1]=1-[#6:2]=[#6:3]-[#6:4]=[#6:5]-[#6:6]=1-[#8:8]([H])